Reaction class: C1b-C1c:*-C6a:C5a+O1a-C1c+O1a; C5a-C1c:*-*:C1b+C1b+O5a-C1b+C1c+O1a
KEGG reaction class RC03485 (atom-type changes at the reaction centre, the different atoms and the matched atoms)

Substrate-product pairs
* Glycerone phosphate / 4-Phospho-D-erythronate
* Glycerone phosphate / 4-Phospho-D-threonate

Reactions
* 4-Phospho-D-threonate + NAD+ <=> Glycerone phosphate + NADH + CO2 + H+ (R11724)
* 4-Phospho-D-erythronate + NAD+ <=> Glycerone phosphate + CO2 + NADH + H+ (R11726)
